Organism: Aspergillus fumigatus Af293
Core enzymes: NR-PKS, TC (Pyr4), PT (UbiA), PPPS

Genes, in cluster order
- spyA (AFUA_8G02350; EAL84933.1): polyketide synthase SpyA
- spyB (AFUA_8G02360; EAL84932.1): acetyltransferase SpyB
- spyC (AFUA_8G02380; EBA27209.1): FAD-dependent monooxygenase SpyC. EC 1.14.13.1
- spyD (AFUA_8G02390; EAL84929.1): terpene cyclase SpyD
- spyE (AFUA_8G02400; EAL84928.1): geranylgeranyl pyrophosphate synthase SpyE. EC 2.5.1.-
- spyF (AFUA_8G02410; EAL84927.1): UbiA-like prenyltransferase SpyF. EC 2.5.1.-

References: PMID 37860661, doi:10.1039/d3sc02226a

The cluster makes sartorypyrones (FunBGCs FBGC00681).